CDH19
Type: protein
Organism: Homo sapiens
Identifier: Q9H159
Protein name: Cadherin-19

Curated causal relations that act on it:
1. calcium(2+) (small molecule) up-regulates the activity of CDH19 by chemical activation.
  Evidence (PMID 22535893; Homo sapiens): Cadherins are Ca(2+)-dependent cell-cell adhesion molecules that play critical roles in animal morphogenesis.